AHCYL1
Type: protein
Organism: Homo sapiens
Identifier: O43865
Protein name: S-adenosylhomocysteine hydrolase-like protein 1

Curated causal relations that act on it:
1. PDPK1 (3-phosphoinositide-dependent protein kinase 1) down-regulates the activity of AHCYL1 by phosphorylation at Ser68 (RSLSRSIsQSSTDSY).
  Evidence (PMID 17635105; Chlorocebus aethiops): Residue 68 resides in a consensus phosphorylation site for PKD (Figure 1A) [22,23]. Interestingly, phosphorylation of Ser68 could allow for subsequent phosphorylation of Ser71, Ser74, Ser77 and Ser80 by CK1, for which the consensus phosphorylation site is pS/T-X-X-S/T  We found that phosphorylation of Ser71 and Ser74 were sufficient to enable inhibition of IP3 binding to the IP3R
2. PP1 (protein family: PPP1CC, PPP1CA, PPP1CB) acts, with unknown effect, on AHCYL1 by dephosphorylation at Ser68 (RSLSRSIsQSSTDSY).
  Evidence (PMID 17635105; Mus musculus): Moreover, IRBIT-associated PP1 specifically dephosphorylated Ser68 of IRBIT. Phosphorylation of Ser68 was required for subsequent phosphorylation of Ser71 and Ser74, but the latter two sites were not targeted by PP1. We found that phosphorylation of Ser71 and Ser74 were sufficient to enable inhibition of IP3 binding to the IP3R Given the importance of phosphorylation for the function of IRBIT in suppressing IP3R activity [7,10], in the present study, we searched for a protein phosphatase involved in the dephosphorylation and, hence, inactivation of IRBIT. We found that IRBIT contains a specific well-conserved binding site for PP1.
3. PPP1CA (Serine/threonine-protein phosphatase PP1-alpha catalytic subunit) acts, with unknown effect, on AHCYL1 by dephosphorylation at Ser68 (RSLSRSIsQSSTDSY).
  Evidence (PMID 17635105; Mus musculus): Moreover, IRBIT-associated PP1 specifically dephosphorylated Ser68 of IRBIT. Phosphorylation of Ser68 was required for subsequent phosphorylation of Ser71 and Ser74, but the latter two sites were not targeted by PP1. We found that phosphorylation of Ser71 and Ser74 were sufficient to enable inhibition of IP3 binding to the IP3R Given the importance of phosphorylation for the function of IRBIT in suppressing IP3R activity [7,10], in the present study, we searched for a protein phosphatase involved in the dephosphorylation and, hence, inactivation of IRBIT. We found that IRBIT contains a specific well-conserved binding site for PP1.
4. PPP1CB (Serine/threonine-protein phosphatase PP1-beta catalytic subunit) acts, with unknown effect, on AHCYL1 by dephosphorylation at Ser68 (RSLSRSIsQSSTDSY).
  Evidence (PMID 17635105; Mus musculus): Moreover, IRBIT-associated PP1 specifically dephosphorylated Ser68 of IRBIT. Phosphorylation of Ser68 was required for subsequent phosphorylation of Ser71 and Ser74, but the latter two sites were not targeted by PP1. We found that phosphorylation of Ser71 and Ser74 were sufficient to enable inhibition of IP3 binding to the IP3R Given the importance of phosphorylation for the function of IRBIT in suppressing IP3R activity [7,10], in the present study, we searched for a protein phosphatase involved in the dephosphorylation and, hence, inactivation of IRBIT. We found that IRBIT contains a specific well-conserved binding site for PP1.
5. PPP1CC (Serine/threonine-protein phosphatase PP1-gamma catalytic subunit) acts, with unknown effect, on AHCYL1 by dephosphorylation at Ser68 (RSLSRSIsQSSTDSY).
  Evidence (PMID 17635105; Mus musculus): Moreover, IRBIT-associated PP1 specifically dephosphorylated Ser68 of IRBIT. Phosphorylation of Ser68 was required for subsequent phosphorylation of Ser71 and Ser74, but the latter two sites were not targeted by PP1. We found that phosphorylation of Ser71 and Ser74 were sufficient to enable inhibition of IP3 binding to the IP3R Given the importance of phosphorylation for the function of IRBIT in suppressing IP3R activity [7,10], in the present study, we searched for a protein phosphatase involved in the dephosphorylation and, hence, inactivation of IRBIT. We found that IRBIT contains a specific well-conserved binding site for PP1.
6. CSNK1A1 (Casein kinase I isoform alpha) acts, with unknown effect, on AHCYL1 by phosphorylation at Ser77 (SSTDSYSsAASYTDS).
  Evidence (PMID 17635105; Chlorocebus aethiops): Residue 68 resides in a consensus phosphorylation site for PKD (Figure 1A) [22,23]. Interestingly, phosphorylation of Ser68 could allow for subsequent phosphorylation of Ser71, Ser74, Ser77 and Ser80 by CK1, for which the consensus phosphorylation site is pS/T-X-X-S/T